Regulog: GEMM_RNA_motif - Clostridiaceae
Species: Clostridiaceae
Database: RegPrecise 3
Biological process: Second messenger response
Effector: Cyclic diguanylate
Regulator family: RF01051
Regulator type: RNA regulatory element
Genomes: Clostridium beijerincki NCIMB 8052 (7 genes); Clostridium perfringens ATCC 13124 (2 genes); Clostridium tetani E88 (1 genes); Clostridium difficile 630 (33 genes); Clostridium sp. OhILAs (1 genes); Clostridium phytofermentans ISDg (2 genes); Clostridium novyi NT (1 genes); Clostridium sp. SS2/1 (3 genes); Clostridium bolteae ATCC BAA-613 (4 genes); Clostridium kluyveri DSM 555 (4 genes); Clostridium butyricum 5521 (4 genes); Clostridium nexile DSM 1787 (1 genes)

Regulated gene orthologs, most conserved first:
- motA (Flagellar motor rotation protein MotA): 2 of 12 genomes (Cbei_4273, CD0256)
- motB (Flagellar motor rotation protein MotB): 2 of 12 genomes (Cbei_4272, CD0257)
- cheY (Chemotaxis regulator - transmits chemoreceptor signals to flagelllar motor components CheY): 2 of 12 genomes (Cbei_0537, CBY_0554)
- fabH (3-oxoacyl-[acyl-carrier-protein] synthase, KASIII (EC 2.3.1.41)): 2 of 12 genomes (Cbei_4032, CKL_2324)
- CD2797 (hypothetical protein): 2 of 12 genomes (CPF_1073, CD2797)
- flgB (Flagellar basal-body rod protein FlgB): 2 of 12 genomes (CD0245, CBY_3585)
- flgC (Flagellar basal-body rod protein FlgC): 2 of 12 genomes (CD0246, CBY_3584)
- fliE (Flagellar hook-basal body complex protein FliE): 2 of 12 genomes (CD0247, CBY_3583)
- Cbei_0874 (Acetyltransferase-like): 1 of 12 genomes (Cbei_0874)
- tlpA (Methyl-accepting chemotaxis protein): 1 of 12 genomes (Cbei_0875)
- Cbei_3975 (transglutaminase-like predicted protease): 1 of 12 genomes (CTC00472)
- CD2309 (hypothetical protein): 1 of 12 genomes (CD2309)
- fliF (Flagellar M-ring protein FliF): 1 of 12 genomes (CD0248)
- fliG (Flagellar motor switch protein FliG): 1 of 12 genomes (CD0249)
- fliH (Flagellar assembly protein FliH): 1 of 12 genomes (CD0250)
- fliI (Flagellum-specific ATP synthase FliI): 1 of 12 genomes (CD0251)
- fliJ (Flagellar protein FliJ): 1 of 12 genomes (CD0252)
- fliK (Flagellar hook-length control protein FliK): 1 of 12 genomes (CD0253)
- flgD (Flagellar basal-body rod modification protein FlgD): 1 of 12 genomes (CD0254)
- flgE (Flagellar hook protein FlgE): 1 of 12 genomes (CD0255)
- flbD (Flagellar protein FlbD): 1 of 12 genomes (CD0255A)
- fliL (Flagellar biosynthesis protein FliL): 1 of 12 genomes (CD0258)
- fliZ (Flagellar biosynthesis protein FliZ): 1 of 12 genomes (CD0259)
- fliP (Flagellar biosynthesis protein FliP): 1 of 12 genomes (CD0260)
- fliQ (Flagellar biosynthesis protein FliQ): 1 of 12 genomes (CD0261)
- fliR/flhB (Flagellar biosynthesis protein FliR / Flagellar biosynthesis protein FlhB): 1 of 12 genomes (CD0262)
- flhA (Flagellar biosynthesis protein FlhA): 1 of 12 genomes (CD0263)
- flhF (Flagellar biosynthesis protein FlhF): 1 of 12 genomes (CD0264)
- fleN (Flagellar synthesis regulator FleN): 1 of 12 genomes (CD0265)
- fliA (RNA polymerase sigma factor for flagellar operon fliA): 1 of 12 genomes (CD0266)
- Cbei_4248 (hypothetical protein): 1 of 12 genomes (CD0267)
- flgF (Flagellar basal-body rod protein FlgF): 1 of 12 genomes (CD0268)
- flgG (Flagellar basal-body rod protein FlgG): 1 of 12 genomes (CD0269)
- fliM (Flagellar motor switch protein FliM): 1 of 12 genomes (CD0270)
- fliN (Flagellar motor switch protein FliN): 1 of 12 genomes (CD0271)
- pilA (Type IV pilin PilA): 1 of 12 genomes (Clos_1635)
- CLOBOL_02760 (transglutaminase domain protein): 1 of 12 genomes (null)
- Cphy_1136 (diguanylate cyclase/phosphodiesterase with PAS/PAC sensor(s)): 1 of 12 genomes (null)
- NT01CX_2393 (hypothetical protein): 1 of 12 genomes (CLOBOL_04793)
- mcp (Methyl-accepting chemotaxis protein): 1 of 12 genomes (CKL_2325)
